PPM2 (SGD:S000005501)
Organism: Saccharomyces cerevisiae S288C
Type: Gene Ontology causal activity model

Annotated activities:
- PPM2 acts in tRNA methylation [PMID 16642040]
- PPM2 acts in wybutosine biosynthetic process [PMID 17150819]
- PPM2 has tRNA methyltransferase activity [PMID 16642040]
Other statements:
- PPM2 (located in cytoplasm) [PMID 14562095]
- PPM2 (located in mitochondrion) [PMID 14576278]